# NEK3
Organism: Homo sapiens
Modification: phosphorylation
Protein name: Serine/threonine-protein kinase Nek3

Substrates and sites (the sources may list a subunit or partner of the modifying enzyme):
- NEK3: Thr165 [PhosphoSite, SIGNOR; PMID 27489110]
- SNAP29: Ser105 [PhosphoSite, SIGNOR; PMID 29454964]